p53/p73 Protein Network in Colorectal Cancer and Other Human Malignancies
p53/p73 Protein Network in Colorectal Cancer and Other Human Malignancies. Anđela Horvat, et al. Cancers (Basel). 2021 Jun;13(12):2885. PMC8227208, F4

A model representing regulation of the p73 isoforms’ expression and stability. The positive regulators are shown in green, and the negative regulators are shown in red. On the transcriptional level, expression of the p73 isoforms is regulated by usage of two different promoters (P1 and P2) producing the TAp73 or ΔNp73 isoforms. Black bars represent the TP73 gene promoters. Several regulators specifically activate the P1 promoter, with transcription factor E2F-1 being the most important. In contrast, transcription from P1 is repressed by ZEB, C-EBPα, and hSirT1. The full-length p53 and the TAp73 proteins, as well as Nrf-2, have been found to induce both promoters. On the posttranscriptional level, the alternative splicing of P1 pre-mRNA, leading to increased expression of the ΔEx2p73 isoform, is induced by the activation of EGFR by its ligand amphiregulin (AR) in hepatocellular carcinoma cells. The expression of the ΔEx2p73 isoform is enabled by the inhibition of the RNA splicing factor SLU7 through JNK1 signaling. The stability of the p73 mRNA is increased by the RNA-binding protein RNPC1. Ribosomal protein RPL26 has been found to regulate the p73 translation and protein stability. The p73 protein isoforms are also extensively regulated on a posttranslational level. Here are shown different regulators of the TAp73 and ΔNp73 isoforms’ stability and degradation. Some of them target both TAp73 and ΔNp73 isoforms including Itch, NGFR, calpains, and NQO1 (through 20S proteasome). On the contrary, antizyme (Az) pathway and ligase PIR2 specifically target the ΔNp73 isoforms for degradation after DNA damage.

Text mining of the figure suggests these Homo sapiens genes: EGR1, CEBPA, EGFR, SLU7, AR, RPL26, NQO1, MDM2, N4BP1, ITCH, YAP1, NGFR
Text mining of the figure suggests these Mus musculus genes: Nfe2l2, Cebpa, Egfr, Slu7, Ar, Rpl26, 20S, Nqo1, Mdm2, N4bp1, Itch, Yap1, Ngfr
